MOROHASHI_META-ANALYSIS_GL1DM_24H_DN
Arabidopsis thaliana, PlantGSEA

Down-regulated genes from meta-analysis (q<0.05) by GL1DM 24hrs (Table S 2 PubmedID:19247443)

Position-dependent cell fate determination and pattern formation are unique aspects of the development of plant structures. The establishment of single-celled leaf hairs (trichomes) from pluripotent epidermal (protodermal) cells in Arabidopsis provides a powerful system to determine the gene regulatory networks involved in cell fate determination. To obtain a holistic view of the regulatory events associated with the differentiation of Arabidopsis epidermal cells into trichomes, we combined expression and genome-wide location analyses (ChIP-chip) on the trichome developmental selectors GLABRA3 (GL3) and GLABRA1 (GL1), encoding basic helix-loop-helix (bHLH) and MYB transcription factors, respectively. Meta-analysis was used to integrate genome-wide expression results contrasting wild type and gl3 or gl1 mutants with changes in gene expression over time using inducible versions of GL3 and GL1. This resulted in the identification of a minimal set of genes associated with the differentiation of epidermal cells into trichomes. ChIP-chip experiments, complemented by the targeted examination of factors known to participate in trichome initiation or patterning, identified about 20 novel GL3/GL1 direct targets. In addition to genes involved in the control of gene expression, such as the transcription factors SCL8 and MYC1, we identified SIM (SIAMESE), encoding a cyclin-dependent kinase inhibitor, and RBR1 (RETINOBLASTOMA RELatED1), corresponding to a negative regulator of the cell cycle transcription factor E2F, as GL3/GL1 immediate targets, directly implicating these trichome regulators in the control of the endocycle. The expression of many of the identified GL3/GL1 direct targets was specific to very early stages of trichome initiation, suggesting that they participate in some of the earliest known processes associated with protodermal cell differentiation. By combining this knowledge with the analysis of genes associated with trichome formation, our results reveal the architecture of the top tiers of the hierarchical structure of the regulatory network involved in epidermal cell differentiation and trichome formation

Authors: Liming Lai and Xijin Ge
Collection: Literature

Genes (233):
AT5G37990, OEP16-1, WRKY53, BSM, TBL16, CYP79B2, AT4G29490, CDA1, AT4G08690, FDH, ATP3, EIF3G1, AIR12, YLS5, VSP2, AGP22, AT5G56910, AT1G67120, AT5G40450, AT2G34510, KAT5, AT2G30930, GYRA, NAC019, MYB51,
PRP39, ARR6, AT1G21140, AT4G35910, PROT2, AT1G09230, GPT2, RPS15, SEP2, VSP1, AT5G61660, CCH, LYM2, AT1G62422, AT1G23830, AT4G28780, AT3G15140, AT1G62730, AT5G01010, AT3G57630, AT5G06865, AT4G27560, AT4G01170, LACS8, MK,
EMB3010, PPa2, AT4G39960, MLP43, ACD6, AT1G59124, AT2G01090, EMB2777, AT5G49410, AT5G50760, PAD1, MPK11, GTB1, GATA20, AT5G67130, AT2G44060, XTH9, UGT74B1, AT3G60245, RALFL22, AT5G50740, AT1G61260, AT1G09680, ARO2, AT5G25440,
AT1G09250, AT1G06790, PLAT1, AT2G28605, AT3G13845, AT5G06060, AT4G22530, LUL1, AT3G06440, PGM, AT4G08280, AT3G02790, FZL, AT4G27570, XTH28, AT2G37190, SEX4, AT2G20050, APS3, AT3G44620, XPL1, CYB-1, PPC2, iqd2, AT4G10060,
DES1, AT5G22270, AT1G11090, CT-BMY, AT1G11410, AT4G29390, AT2G17280, RPL, MSRB9, AT5G52030, AT2G18600, AT5G61570, AT1G18540, BGLU40, ChlAKR, IDD11, AT1G58807, AT3G07730, OXA1L, AT2G45520, ATKDSA2, AT3G60480, AT2G21640, BGAL8, PGIP1,
AT3G22970, AT5G43150, AT5G28630, FMO GS-OX3, EIF4E, SPDS3, EXL3, AT1G31550, AT4G36750, AT5G67290, HTA7, AKN2, AGAL2, AT1G31500, AT5G67150, DDI1, LHT7, AT1G18390, AT4G19400, TGA7, ABCI16, AT2G41410, ATDUF1, AT5G12440, NDP1,
FLN1, AT1G13670, MIPS1, AT1G68600, DFR, CB5-B, AT5G13520, AT5G49945, AT1G25390, HXK3, AT5G52810, CBL1, AT2G25250, SUVH3, MAM1, AT1G68070, TT5, SPL4, AT3G52390, PDF1B, AT5G53500, AT5G38690, CINV2, GLX1, ATO,
ENO1, DOT4, AT1G28190, AT2G40780, AT1G12020, YSL2, BGL2, emb1796, MYB3, AT3G16780, AT4G08850, AT3G13000, MSRB6, AT5G37360, RPP13, AT3G15760, SGT1B, PTAC12, AT1G19690, AT1G51160, AT3G48710, ISA3, AT3G51890, AT1G18020, PBS2,
PRL, EMB2729, TAR2, XRN4, AT1G28400, ENODL17, AT1G09390, AT3G47070, AT5G59480, TPS1, XPB1, AT1G17960, ICR1, BRXL4, AT5G20290, AT2G25510, AT3G16120, AT1G78410, PDLP3, AT3G52740, UGT78D1, WDL1, AT4G00090, AT5G01015, AT1G54050,
XPB2, TRM17, AT3G57000, AT1G17990, SR45, PMT5, CML42, LSF2
